Disopyramide Action Pathway (SMP0000325, PW000378)

Organism: Homo sapiens
Category: Metabolite Pathway / Drug Action

Description
This pathway illustrates the disopyramide targets involved in antiarrhythmic therapy. Contractile activity of cardiac myocytes is elicited via action potentials mediated by a number of ion channel proteins. During rest, or diastole, cells maintain a negative membrane potential; i.e. the inside the cell is negatively charged relative to the cells’ extracellular environment. Membrane ion pumps, such as the sodium-potassium ATPase and sodium-calcium exchanger (NCX), maintain low intracellular sodium (5 mM) and calcium (100 nM) concentrations and high intracellular potassium (140 mM) concentrations. Conversely, extracellular concentrations of sodium (140 mM) and calcium (1.8 mM) are relatively high and extracellular potassium concentrations are low (5 mM). At rest, the cardiac cell membrane is impermeable to sodium and calcium ions, but is permeable to potassium ions via inward rectifier potassium channels (I-K1), which allow an outward flow of potassium ions down their concentration gradient. The positive outflow of potassium ions aids in maintaining the negative intracellular electric potential. When cells reach a critical threshold potential, voltage-gated sodium channels (I-Na) open and the rapid influx of positive sodium ions into the cell occurs as the ions travel down their electrochemical gradient. This is known as the rapid depolarization or upstroke phase of the cardiac action potential. Sodium channels then close and rapidly activated potassium channels such as the voltage-gated transient outward delayed rectifying potassium channel (I-Kto) and the voltage-gated ultra rapid delayed rectifying potassium channel (I-Kur) open. These events make up the early repolarization phase during which potassium ions flow out of the cell and sodium ions are continually pumped out. During the next phase, known as the plateau phase, calcium L-type channels (I-CaL) open and the resulting influx of calcium ions roughly balances the outward flow of potassium channels. During the final repolarization phase, the voltage-gated rapid (I-Kr) and slow (I-Ks) delayed rectifying potassium channels open increasing the outflow of potassium ions and repolarizing the cell. The extra sodium and calcium ions that entered the cell during the action potential are extruded via sodium-potassium ATPases and NCX and intra- and extracellular ion concentrations are restored. In specialized pacemaker cells, gradual depolarization to threshold occurs via funny channels (I-f). Disopyramide is a Class 1A antiarrhythmic drug with similar electrophysiological effects as quinidine. Disopyramide blocks sodium channels in their open state leading to an increased threshold of excitability. Voltage-gated sodium channels (I-Na) are responsible for the rapid depolarization phase of the cardiac contractile cell action potentials. Inhibition of I-Na results in delayed excitability of the cell. Disopyramide also prolongs action potential duration likely through potassium channel blocking. Disopyramide is administered as a racemic mixture. In vitro studies have demonstrated that the S-(+) isomer has pharmacological action similar to quinidine. The R-(-) isomer blocks sodium channels, but does not prolong action potential duration. Disopyramide may be used to maintain rhythm in atrial fibrillation or flutter or to prevent recurrence of ventricular tachycardia or fibrillation. Disopyramide may depress cardiac contractility, which could precipitate heart failure or Torsades de Pointes.

Steps
1. Transport: 3 Sodium [Extracellular Space] + Calcium [Cytosol] => Calcium [Extracellular Space] + 3 Sodium [Cytosol]; transporter: Sodium/calcium exchanger 1 (SLC8A1)
2. Transport: Potassium [Cytosol] => Potassium [Extracellular Space]; transporter: Potassium channel subfamily K member 1 (KCNK1), ATP-sensitive inward rectifier potassium channel (IKATP) (KCNJ8, ABCC8, KCNJ11, ABCC9), Voltage-gated rapid delayed rectifying potassium channel (IKr) (KCNE2, KCNH2, ALG10B), Inward rectifier potassium channel (IK1) (KCNJ2, KCNJ4), Voltage-gated slow delayed rectifying potassium channel (IK5) (KCNQ1, KCNE1), Voltage-gated ultra rapid delayed rectifying potassium channel (DLG1, KCNA5), Voltage-gated rapidly activating transient outward delayed rectifying potassium channel (IKto) (KCNIP2, KCND3), Acetylcholine-activated potassium channel (IKACh) (KCNJ5, KCNJ3)
3. Transport: Sodium [Extracellular Space] + Potassium [Cytosol] => Sodium [Cytosol] + Potassium [Extracellular Space]; transporter: Potassium/sodium hyperpolarization-activated cyclic nucleotide-gated channel 4 (HCN4)
4. Transport: 3 Sodium [Cytosol] + 2 Potassium [Extracellular Space] => 3 Sodium [Extracellular Space] + 2 Potassium [Cytosol]; transporter: Sodium/potassium ATPase (ATP1B2, ATP1A1, ATP1B1, FXYD2, ATP1A4, ATP1A2, ATP1B3, ATP1A3)
5. Transport: Sodium [Extracellular Space] => Sodium [Cytosol]; transporter: Voltage-gated sodium channel (INa) (SCN5A, SNTB1, SNTB2, SNTA1)
6. Adenosine triphosphate [Cardiomyocyte, Cytosol] + Water [Cardiomyocyte, Cytosol] + Calcium [Cardiomyocyte, Cytosol] => Adenosine diphosphate [Cardiomyocyte, Cytosol] + Phosphate [Cardiomyocyte, Cytosol] + Calcium [Cardiomyocyte, sarcoplasmic reticulum]; catalyst: Sarcoplasmic/endoplasmic reticulum calcium ATPase 2 (ATP2A2) in sarcoplasmic reticulum; EC 3.6.3.8
7. Transport: Calcium [Extracellular Space] => Calcium [Cytosol]; transporter: Voltage-gated T-type calcium channel (ICaT) (CACNA1G, CACNA1H), Voltage-depenent L-type calcium channel (CACNA2D2, CACNB1, CACNA1C)
8. Transport: Calcium [Cytosol] => Calcium [sarcoplasmic reticulum]; transporter: Ryanodine receptor 2 (RYR2)
9. Troponin + Calcium => Calcium_Troponin; in Cytoplasm

Regulation
Activation (+): cAMP-dependent protein kinase catalytic subunit alpha (PRKACA) [Cytosol]; cAMP-dependent protein kinase type I-alpha regulatory subunit (PRKAR1A) [Cytosol]; G-protein signalling cascade; Beta-1 adrenergic receptor (ADRB1) [Cell Membrane]
Activation (+): cAMP-dependent protein kinase catalytic subunit alpha (PRKACA) [Cytosol]; cAMP-dependent protein kinase catalytic subunit alpha activates Voltage-depenent L-type calcium channel; Voltage-depenent L-type calcium channel (CACNA2D2, CACNA1C, CACNB1) [Cell Membrane]
Activation (+): cAMP-dependent protein kinase catalytic subunit alpha (PRKACA) [Cytosol]; cAMP-dependent protein kinase catalytic subunit alpha activates Ryanodine receptor 2; Ryanodine receptor 2 (RYR2) [sarcoplasmic reticulum]
Activation (+): Calcium [Cytosol]; Calcium activates Ryanodine receptor 2; Ryanodine receptor 2 (RYR2) [sarcoplasmic reticulum]
Activation (+): G-protein signalling cascade; Muscarinic acetylcholine receptor M2 (CHRM2) [Cell Membrane]; Acetylcholine-activated potassium channel (IKACh) (KCNJ5, KCNJ3)
Inhibition (-): Cardiac phospholamban inhibits Sarcoplasmic/endoplasmic reticulum calcium ATPase 2; Sarcoplasmic/endoplasmic reticulum calcium ATPase 2 (ATP2A2); Cardiac phospholamban (PLN) [sarcoplasmic reticulum]
Inhibition (-): Inward rectifier potassium channel (IK1) (KCNJ2, KCNJ4) [Cell Membrane]; Inhibition of Inward rectifier potassium channel (IK1); Disopyramide
Inhibition (-): Voltage-gated rapidly activating transient outward delayed rectifying potassium channel (IKto) (KCNIP2, KCND3) [Cell Membrane]; Inhibition of Voltage-gated rapidly activating transient outward delayed rectifying potassium channel (IKto); Disopyramide
Inhibition (-): Inhibition of Voltage-gated slow delayed rectifying potassium channel (IK5); Voltage-gated slow delayed rectifying potassium channel (IK5) (KCNE1, KCNQ1) [Cell Membrane]; Disopyramide
Inhibition (-): Voltage-gated rapid delayed rectifying potassium channel (IKr) (ALG10B, KCNE2, KCNH2) [Cell Membrane]; Inhibition of Voltage-gated rapid delayed rectifying potassium channel (IKr); Disopyramide
Inhibition (-): Inhibition of Voltage-depenent L-type calcium channel; Disopyramide; Voltage-depenent L-type calcium channel (CACNA2D2, CACNA1C, CACNB1) [Cell Membrane]
Inhibition (-): Inhibition of Voltage-gated sodium channel (INa); Disopyramide; Voltage-gated sodium channel (INa) (SNTA1, SNTB2, SCN5A, SNTB1) [Cell Membrane]
[Calcium:Troponin] activates (+) Tropomyosin (TPM1, TPM2)

Linked pathways
Inhibition of Voltage-gated rapidly activating transient outward delayed rectifying potassium channel (IKto); Inhibition of Voltage-gated slow delayed rectifying potassium channel (IK5); Inhibition of Voltage-gated rapid delayed rectifying potassium channel (IKr); Inhibition of Voltage-depenent L-type calcium channel; Inhibition of Voltage-gated sodium channel (INa); G-protein signalling cascade; Cardiac phospholamban inhibits Sarcoplasmic/endoplasmic reticulum calcium ATPase 2; cAMP-dependent protein kinase catalytic subunit alpha activates Voltage-depenent L-type calcium channel; cAMP-dependent protein kinase catalytic subunit alpha activates Ryanodine receptor 2; Calcium activates Ryanodine receptor 2; Inhibition of Inward rectifier potassium channel (IK1); Muscle Contraction via Tropomyosin

Proteins
Ryanodine receptor 2 (RYR2, Q92736); Sodium channel protein type 5 subunit alpha (SCN5A, Q14524); Troponin; Inward rectifier potassium channel 2 (KCNJ2, P63252); Voltage-dependent L-type calcium channel subunit alpha-1C (CACNA1C, Q13936); Potassium voltage-gated channel subfamily H member 2 (KCNH2, Q12809); Potassium voltage-gated channel subfamily KQT member 1 (KCNQ1, P51787); Voltage-dependent calcium channel subunit alpha-2/delta-2 (CACNA2D2, Q9NY47); Voltage-dependent T-type calcium channel subunit alpha-1G (CACNA1G, O43497); Voltage-dependent T-type calcium channel subunit alpha-1H (CACNA1H, O95180); Voltage-dependent L-type calcium channel subunit beta-1 (CACNB1, Q02641); Beta-1 adrenergic receptor (ADRB1, P08588); cAMP-dependent protein kinase type I-alpha regulatory subunit (PRKAR1A, P10644); Potassium voltage-gated channel subfamily E member 1 (KCNE1, P15382); Kv channel-interacting protein 2 (KCNIP2, Q9NS61); Potassium voltage-gated channel subfamily E member 2 (KCNE2, Q9Y6J6); G protein-activated inward rectifier potassium channel 1 (KCNJ3, P48549); G protein-activated inward rectifier potassium channel 4 (KCNJ5, P48544); Inward rectifier potassium channel 4 (KCNJ4, P48050); Potassium voltage-gated channel subfamily D member 3 (KCND3, Q9UK17); Potassium channel subfamily K member 1 (KCNK1, O00180); Sodium/potassium-transporting ATPase subunit alpha-2 (ATP1A2, P50993); ATP-sensitive inward rectifier potassium channel 8 (KCNJ8, Q15842); Sodium/potassium-transporting ATPase subunit alpha-3 (ATP1A3, P13637); ATP-binding cassette sub-family C member 8 (ABCC8, Q09428); ATPase, (Na+)/K+ transporting, beta 4 polypeptide (B7ZKV8); Sodium/potassium-transporting ATPase subunit gamma (FXYD2, P54710); Beta-1-syntrophin (SNTB1, Q13884); ATP-binding cassette sub-family C member 9 (ABCC9, O60706); Sodium/potassium-transporting ATPase subunit beta-3 (ATP1B3, P54709); Potassium voltage-gated channel subfamily A member 5 (KCNA5, P22460); Disks large homolog 1 (DLG1, Q12959); Sarcoplasmic/endoplasmic reticulum calcium ATPase 2 (ATP2A2, P16615); Sodium/calcium exchanger 1 (SLC8A1, P32418); Muscarinic acetylcholine receptor M2 (CHRM2, P08172); cAMP-dependent protein kinase catalytic subunit alpha (PRKACA, P17612); Sodium/potassium-transporting ATPase subunit beta-1 (ATP1B1, P05026); Sodium/potassium-transporting ATPase subunit beta-2 (ATP1B2, P14415); Beta-2-syntrophin (SNTB2, Q13425); Alpha-1-syntrophin (SNTA1, Q13424); Sodium/potassium-transporting ATPase subunit alpha-4 (ATP1A4, Q13733); Cardiac phospholamban (PLN, P26678); Potassium/sodium hyperpolarization-activated cyclic nucleotide-gated channel 4 (HCN4, Q9Y3Q4); Sodium/potassium-transporting ATPase subunit alpha-1 (ATP1A1, P05023); ATP-sensitive inward rectifier potassium channel 11 (KCNJ11, Q14654); Putative Dol-P-Glc:Glc(2)Man(9)GlcNAc(2)-PP-Dol alpha-1,2-glucosyltransferase (ALG10B, Q5I7T1); Tropomyosin beta chain (TPM2, P07951); Tropomyosin alpha-1 chain (TPM1, P09493)

Metabolites
Adenosine diphosphate; Adenosine triphosphate; Calcium; Disopyramide; Phosphate; Potassium; Sodium; Water

References
PMID 17139288, PMID 12148092, PMID 12163457, PMID 15761194, PMID 8016146, PMID 8034048, PMID 8051145, PMID 21349352, PMID 23280837, PMID 28895081